Biosynthesis of aureusimine A, aureusimine B (phevalin), aureusimine C in Staphylococcus aureus subsp. aureus str. JKD6008

Organism: Staphylococcus aureus subsp. aureus str. JKD6008 (NCBI taxon 546342)
Biosynthetic class: NRPS, Type I
Locus: CP002120.1, positions 176051-183901
Annotation: completeness unknown, quality questionable.

Compounds
- aureusimine A: C14H16N2O2, 244.1212 Da; SMILES CC(C)C1=NC=C(NC1=O)CC2=CC=C(C=C2)O; bioactivity: virulence factor; database ids pubchem:49838500, npatlas:NPA020443
- aureusimine B (phevalin): C14H16N2O, 228.1263 Da; SMILES CC(C)C1=NC=C(NC1=O)CC2=CC=CC=C2; bioactivity: Enzyme inhibition; structure evidence: NMR [doi:10.7164/antibiotics.48.1165]; database ids pubchem:10376483
- aureusimine C: C11H18N2O, 194.1419 Da; SMILES CC(C)CC1=CN=C(C(=O)N1)C(C)C; bioactivity: virulence factor; database ids pubchem:121434429

Assembly line
Modules named Unk have no recorded position, so they may be out of order or listed twice.
Module Unk01 on ausA (NRPS type1): adenylation selecting valine. inactive
Module Unk02 on ausA (NRPS type1): adenylation selecting tyrosine, phenylalanine, 4-aminophenylalanine [ATP-PPi exchange assay [doi:10.1021/bi301330q]]. inactive

Genes, in cluster order
- ausA (SAA6008_00157, ADL64235.1): aureusimine non-ribosomal peptide synthetase. predicted role: biosynthetic; domain order AMP-binding - PCP - Condensation_LCL - AMP-binding - PCP - NAD_binding_4
- SAA6008_00158 (ADL64236.1): 4'-phosphopantetheinyl transferase-like protein. predicted role: biosynthetic, additional

References: doi:10.1021/bi301330q, doi:10.7164/antibiotics.48.1165